EC 5.4.2.10: phosphoglucosamine mutase (part 1 of 2)

Class: Isomerases (EC 5.-.-.-) > Intramolecular transferases (EC 5.4.-.-) > Phosphotransferases (phosphomutases) (EC 5.4.2.-)
Reaction catalysed:
- alpha-D-glucosamine 1-phosphate = D-glucosamine 6-phosphate
Rhea reactions: alpha-D-glucosamine 1-phosphate = D-glucosamine 6-phosphate (RHEA:23424)
Comments:
- The enzyme is involved in the pathway for bacterial cell-wall peptidoglycan and lipopolysaccharide biosyntheses, being an essential step in the pathway for UDP-N-acetylglucosamine biosynthesis.
- The enzyme from Escherichia coli is activated by phosphorylation and can be autophosphorylated in vitro by alpha-D-glucosamine 1,6-bisphosphate, which is an intermediate in the reaction, alpha-D-glucose 1,6-bisphosphate or ATP.
- It can also catalyze the interconversion of alpha-D-glucose 1-phosphate and alpha-D-glucose 6-phosphate, although at a much lower rate.
Cofactors recorded on its proteins: Mg(2+) (687)

Swiss-Prot proteins (687 in 681 organisms):
- Acaryochloris marina (strain MBIC 11017): glmM (B0C132)
- Acetivibrio thermocellus (strain ATCC 27405 / DSM 1237 / JCM 9322 / NBRC 103400 / NCIMB 10682 / NRRL B-4536 / VPI 7372) (Clostridium thermocellum): glmM (A3DEL6)
- Acidiphilium cryptum (strain JF-5): glmM (A5FWQ4)
- Acidothermus cellulolyticus (strain ATCC 43068 / DSM 8971 / 11B): glmM (A0LRQ7)
- Acidovorax ebreus (strain TPSY) (Diaphorobacter sp. (strain TPSY)): glmM (B9MI07)
- Acidovorax sp. (strain JS42): glmM (A1W8G7)
- Acinetobacter baumannii (strain AB0057): glmM (B7ICC7)
- Acinetobacter baumannii (strain AB307-0294): glmM (B7GV90)
- Acinetobacter baumannii (strain ACICU): glmM (B2I1H8)
- Acinetobacter baumannii (strain ATCC 17978 / DSM 105126 / CIP 53.77 / LMG 1025 / NCDC KC755 / 5377): glmM (A3M9W5)
- Acinetobacter baumannii (strain AYE): glmM (B0V9C8)
- Acinetobacter baumannii (strain SDF): glmM (B0VNX9)
- Acinetobacter baylyi (strain ATCC 33305 / BD413 / ADP1): glmM (Q6F717)
- Actinobacillus pleuropneumoniae serotype 3 (strain JL03): glmM (B0BR43)
- Actinobacillus pleuropneumoniae serotype 5b (strain L20): glmM (A3N2A2)
- Actinobacillus pleuropneumoniae serotype 7 (strain AP76): glmM (B3H286)
- Actinobacillus succinogenes (strain ATCC 55618 / DSM 22257 / CCUG 43843 / 130Z): glmM (A6VP84)
- Aeromonas hydrophila subsp. hydrophila (strain ATCC 7966 / DSM 30187 / BCRC 13018 / CCUG 14551 / JCM 1027 / KCTC 2358 / NCIMB 9240 / NCTC 8049): glmM (A0KNE8)
- Aeromonas salmonicida (strain A449): glmM (A4SJR0)
- Afipia carboxidovorans (strain ATCC 49405 / DSM 1227 / KCTC 32145 / OM5) (Oligotropha carboxidovorans): glmM (B6JIL2)
- Agrobacterium fabrum (strain C58 / ATCC 33970) (Agrobacterium tumefaciens (strain C58)): glmM (Q8U9L9)
- Albidiferax ferrireducens (strain ATCC BAA-621 / DSM 15236 / T118) (Rhodoferax ferrireducens): glmM (Q21WW5)
- Alcanivorax borkumensis (strain ATCC 700651 / DSM 11573 / NCIMB 13689 / SK2): glmM (Q0VSS6)
- Aliarcobacter butzleri (strain RM4018) (Arcobacter butzleri): glmM (A8EQZ2)
- Aliivibrio fischeri (strain ATCC 700601 / ES114) (Vibrio fischeri): glmM (Q5E7M0)
- Aliivibrio fischeri (strain MJ11) (Vibrio fischeri): glmM (B5FA75)
- Aliivibrio salmonicida (strain LFI1238) (Vibrio salmonicida (strain LFI1238)): glmM (B6END8)
- Alkalilimnicola ehrlichii (strain ATCC BAA-1101 / DSM 17681 / MLHE-1): glmM (Q0A772)
- Alkaliphilus metalliredigens (strain QYMF): glmM (A6TW06)
- Alkaliphilus oremlandii (strain OhILAs) (Clostridium oremlandii (strain OhILAs)): glmM (A8MJD2)
- Anaeromyxobacter dehalogenans (strain 2CP-C): glmM (Q2IHZ5)
- Anaeromyxobacter sp. (strain Fw109-5): glmM (A7HCU0)
- Anaplasma marginale (strain Florida): glmM (B9KJ94)
- Anaplasma marginale (strain St. Maries): glmM (Q5PA34)
- Anoxybacillus flavithermus (strain DSM 21510 / WK1): glmM (B7GIY9)
- Aromatoleum aromaticum (strain DSM 19018 / LMG 30748 / EbN1) (Azoarcus sp. (strain EbN1)): glmM (Q5P1F7)
- Arthrobacter sp. (strain FB24): glmM (A0JZ25)
- Azoarcus olearius: glmM (A1K5A1)
- Azorhizobium caulinodans (strain ATCC 43989 / DSM 5975 / JCM 20966 / LMG 6465 / NBRC 14845 / NCIMB 13405 / ORS 571): glmM (A8HUR7)
- Azotobacter vinelandii (strain DJ / ATCC BAA-1303): glmM (C1DFL3)
- Bacillus anthracis: glmM (Q81VN7)
- Bacillus anthracis (strain A0248): glmM (C3PAL5)
- Bacillus anthracis (strain CDC 684 / NRRL 3495): glmM (C3LJZ1)
- Bacillus cereus (strain 03BB102): glmM (C1EU11)
- Bacillus cereus (strain AH187): glmM (B7HQZ0)
- Bacillus cereus (strain AH820): glmM (B7JL64)
- Bacillus cereus (strain ATCC 10987 / NRS 248): glmM (Q73F50)
- Bacillus cereus (strain ATCC 14579 / DSM 31 / CCUG 7414 / JCM 2152 / NBRC 15305 / NCIMB 9373 / NCTC 2599 / NRRL B-3711): glmM (Q81J03)
- Bacillus cereus (strain B4264): glmM (B7HJK3)
- Bacillus cereus (strain G9842): glmM (B7ITV9)
- Bacillus cereus (strain Q1): glmM (B9J0F1)
- Bacillus cereus (strain ZK / E33L): glmM (Q63H45)
- Bacillus cytotoxicus (strain DSM 22905 / CIP 110041 / 391-98 / NVH 391-98): glmM (A7GK66)
- Bacillus licheniformis (strain ATCC 14580 / DSM 13 / JCM 2505 / CCUG 7422 / NBRC 12200 / NCIMB 9375 / NCTC 10341 / NRRL NRS-1264 / Gibson 46): glmM (Q65P47)
- Bacillus mycoides (strain KBAB4) (Bacillus weihenstephanensis): glmM (A9VPC3)
- Bacillus pumilus (strain SAFR-032): glmM (A8F9E6)
- Bacillus subtilis (strain 168): glmM (O34824)
- Bacillus thuringiensis (strain Al Hakam): glmM (A0R8M4)
- Bacillus thuringiensis subsp. konkukian (strain 97-27): glmM (Q6HPL3)
- Bacillus velezensis (strain DSM 23117 / BGSC 10A6 / LMG 26770 / FZB42) (Bacillus amyloliquefaciens subsp. plantarum): glmM (A7Z0V3)
- Bartonella bacilliformis (strain ATCC 35685 / KC583 / Herrer 020/F12,63): glmM (A1URA6)
- Bartonella henselae (strain ATCC 49882 / DSM 28221 / CCUG 30454 / Houston 1) (Rochalimaea henselae): glmM (Q6G5P7)
- Bartonella quintana (strain Toulouse) (Rochalimaea quintana): glmM (Q6FYQ7)
- Bartonella tribocorum (strain DSM 28219 / CCUG 45778 / CIP 105476 / IBS 506): glmM (A9IYI0)
- Baumannia cicadellinicola subsp. Homalodisca coagulata: glmM (Q1LSK5)
- Bdellovibrio bacteriovorus (strain ATCC 15356 / DSM 50701 / NCIMB 9529 / HD100): glmM (Q6MLS4)
- Beijerinckia indica subsp. indica (strain ATCC 9039 / DSM 1715 / NCIMB 8712): glmM (B2IGB3)
- Bifidobacterium adolescentis (strain ATCC 15703 / DSM 20083 / NCTC 11814 / E194a): glmM (A1A2Z2)
- Bifidobacterium animalis subsp. lactis (strain AD011): glmM (B8DWH9)
- Bifidobacterium longum (strain DJO10A): glmM (B3DTC2)
- Bifidobacterium longum (strain NCC 2705): glmM (Q8G533)
- Bifidobacterium longum subsp. infantis (strain ATCC 15697 / DSM 20088 / JCM 1222 / NCTC 11817 / S12): glmM (B7GUF2)
- Blochmanniella floridana: glmM (Q7VQM5)
- Blochmanniella pennsylvanica (strain BPEN): glmM (Q493U0)
- Bordetella avium (strain 197N): glmM (Q2KVQ6)
- Bordetella bronchiseptica (strain ATCC BAA-588 / NCTC 13252 / RB50) (Alcaligenes bronchisepticus): glmM (Q7WMD0)
- Bordetella parapertussis (strain 12822 / ATCC BAA-587 / NCTC 13253): glmM (Q7W8R3)
- Bordetella pertussis (strain Tohama I / ATCC BAA-589 / NCTC 13251): glmM (Q7VZ59)
- Bordetella petrii (strain ATCC BAA-461 / DSM 12804 / CCUG 43448 / CIP 107267 / Se-1111R): glmM (A9HYU0)
- Bradyrhizobium diazoefficiens (strain JCM 10833 / BCRC 13528 / IAM 13628 / NBRC 14792 / USDA 110): glmM (Q89DN1)
- Bradyrhizobium sp. (strain BTAi1 / ATCC BAA-1182): glmM (A5ECX6)
- Bradyrhizobium sp. (strain ORS 278): glmM (A4Z0D8)
- Brevibacillus brevis (strain 47 / JCM 6285 / NBRC 100599): glmM (C0ZIM8)
- Brucella abortus (strain 2308): glmM (Q2YQH8)
- Brucella abortus biovar 1 (strain 9-941): glmM (Q57BJ0)
- Brucella anthropi (strain ATCC 49188 / DSM 6882 / CCUG 24695 / JCM 21032 / LMG 3331 / NBRC 15819 / NCTC 12168 / Alc 37) (Ochrobactrum anthropi): glmM (A6WY87)
- Brucella canis (strain ATCC 23365 / NCTC 10854 / RM-666): glmM (A9M7I9)
- Brucella melitensis biotype 1 (strain ATCC 23456 / CCUG 17765 / NCTC 10094 / 16M): glmM (Q8YIU8)
- Brucella ovis (strain ATCC 25840 / 63/290 / NCTC 10512): glmM (A5VS47)
- Brucella suis (strain ATCC 23445 / NCTC 10510): glmM (A9WWG7)
- Brucella suis biovar 1 (strain 1330): glmM (Q8FZ13)
- Buchnera aphidicola subsp. Acyrthosiphon pisum (strain 5A): glmM (B8D9G5)
- Buchnera aphidicola subsp. Acyrthosiphon pisum (strain APS) (Acyrthosiphon pisum symbiotic bacterium): glmM (P57461)
- Buchnera aphidicola subsp. Acyrthosiphon pisum (strain Tuc7): glmM (B8D7R7)
- Buchnera aphidicola subsp. Baizongia pistaciae (strain Bp): glmM (Q89AF3)
- Burkholderia ambifaria (strain ATCC BAA-244 / DSM 16087 / CCUG 44356 / LMG 19182 / AMMD) (Burkholderia cepacia (strain AMMD)): glmM (Q0BGI9)
- Burkholderia ambifaria (strain MC40-6): glmM (B1YMW5)
- Burkholderia cenocepacia (strain ATCC BAA-245 / DSM 16553 / LMG 16656 / NCTC 13227 / J2315 / CF5610) (Burkholderia cepacia (strain J2315)): glmM (B4E5F6)
- Burkholderia cenocepacia (strain HI2424): glmM (A0K6C4)
- Burkholderia lata (strain ATCC 17760 / DSM 23089 / LMG 22485 / NCIMB 9086 / R18194 / 383): glmM (Q39HM9)
- Burkholderia mallei (strain ATCC 23344): glmM (Q62L77)
- Burkholderia mallei (strain NCTC 10229): glmM (A2S3Q4)
- Burkholderia mallei (strain NCTC 10247): glmM (A3MIQ6)
- Burkholderia mallei (strain SAVP1): glmM (A1V322)
- Burkholderia multivorans (strain ATCC 17616 / 249): glmM (A9ACL5)
- Burkholderia orbicola (strain AU 1054): glmM (Q1BXC7)
- Burkholderia orbicola (strain MC0-3): glmM (B1JZF2)
- Burkholderia pseudomallei (strain 1106a): glmM (A3NTW6)
- Burkholderia pseudomallei (strain 1710b): glmM (Q3JTT2)
- Burkholderia pseudomallei (strain 668): glmM (A3N856)
- Burkholderia pseudomallei (strain K96243): glmM (Q63V83)
- Burkholderia thailandensis (strain ATCC 700388 / DSM 13276 / CCUG 48851 / CIP 106301 / E264): glmM (Q2SUW3)
- Burkholderia vietnamiensis (strain G4 / LMG 22486) (Burkholderia cepacia (strain R1808)): glmM (A4JDA9)
- Caldanaerobacter subterraneus subsp. tengcongensis (strain DSM 15242 / JCM 11007 / NBRC 100824 / MB4) (Thermoanaerobacter tengcongensis): glmM (Q8R840)
- Caldicellulosiruptor bescii (strain ATCC BAA-1888 / DSM 6725 / KCTC 15123 / Z-1320) (Anaerocellum thermophilum): glmM (B9MMU5)
- Caldicellulosiruptor saccharolyticus (strain ATCC 43494 / DSM 8903 / Tp8T 6331): glmM (A4XH45)
- Campylobacter concisus (strain 13826): glmM (A7ZB08)
- Campylobacter curvus (strain 525.92): glmM (A7GW10)
- Campylobacter fetus subsp. fetus (strain 82-40): glmM (A0RRK2)
- Campylobacter hominis (strain ATCC BAA-381 / DSM 21671 / CCUG 45161 / LMG 19568 / NCTC 13146 / CH001A): glmM (A7I458)
- Campylobacter jejuni (strain RM1221): glmM (Q5HWA7)
- Campylobacter jejuni subsp. doylei (strain ATCC BAA-1458 / RM4099 / 269.97): glmM (A7H514)
- Campylobacter jejuni subsp. jejuni serotype O:2 (strain ATCC 700819 / NCTC 11168): glmM (Q9PIE2)
- Campylobacter jejuni subsp. jejuni serotype O:23/36 (strain 81-176): glmM (A1VY80)
- Campylobacter jejuni subsp. jejuni serotype O:6 (strain 81116 / NCTC 11828): glmM (A8FKE8)
- Campylobacter lari (strain RM2100 / D67 / ATCC BAA-1060): glmM (B9KE78)
- Carboxydothermus hydrogenoformans (strain ATCC BAA-161 / DSM 6008 / Z-2901): glmM (Q3AAK3)
- Caulobacter sp. (strain K31): glmM (B0T1V6)
- Caulobacter vibrioides (strain ATCC 19089 / CIP 103742 / CB 15) (Caulobacter crescentus): glmM (Q9ABV3)
- Caulobacter vibrioides (strain NA1000 / CB15N) (Caulobacter crescentus): glmM (B8GXK7)
- Cellvibrio japonicus (strain Ueda107) (Pseudomonas fluorescens subsp. cellulosa): glmM (B3PLQ1)
- Cereibacter sphaeroides (strain ATCC 17023 / DSM 158 / JCM 6121 / CCUG 31486 / LMG 2827 / NBRC 12203 / NCIMB 8253 / ATH 2.4.1.) (Rhodobacter sphaeroides): glmM (Q3J5C2)
- Cereibacter sphaeroides (strain ATCC 17025 / ATH 2.4.3) (Rhodobacter sphaeroides): glmM (A4WQ91)
- Cereibacter sphaeroides (strain ATCC 17029 / ATH 2.4.9) (Rhodobacter sphaeroides): glmM (A3PH12)
- Cereibacter sphaeroides (strain KD131 / KCTC 12085) (Rhodobacter sphaeroides): glmM (B9KM35)
- Chelativorans sp. (strain BNC1): glmM (Q11DI7)
- Chlamydia abortus (strain DSM 27085 / S26/3) (Chlamydophila abortus): glmM (Q5L588)
- Chlamydia caviae (strain ATCC VR-813 / DSM 19441 / 03DC25 / GPIC) (Chlamydophila caviae): glmM (Q821Z6)
- Chlamydia felis (strain Fe/C-56) (Chlamydophila felis): glmM (Q255P2)
- Chlamydia muridarum (strain MoPn / Nigg): glmM (Q9PLA5)
- Chlamydia pneumoniae (Chlamydophila pneumoniae): glmM (Q9Z6U1)
- Chlamydia trachomatis serovar A (strain ATCC VR-571B / DSM 19440 / HAR-13): glmM (Q3KKM5)
- Chlamydia trachomatis serovar D (strain ATCC VR-885 / DSM 19411 / UW-3/Cx): glmM (O84822)
- Chlamydia trachomatis serovar L2 (strain ATCC VR-902B / DSM 19102 / 434/Bu): glmM (B0B944)
- Chlamydia trachomatis serovar L2b (strain UCH-1/proctitis): glmM (B0BAS3)
- Chromobacterium violaceum (strain ATCC 12472 / DSM 30191 / JCM 1249 / CCUG 213 / NBRC 12614 / NCIMB 9131 / NCTC 9757 / MK): glmM (Q7NRI6)
- Chromohalobacter israelensis (strain ATCC BAA-138 / DSM 3043 / CIP 106854 / NCIMB 13768 / 1H11) (Chromohalobacter salexigens): glmM (Q1QSY5)
- Citrifermentans bemidjiense (strain ATCC BAA-1014 / DSM 16622 / JCM 12645 / Bem) (Geobacter bemidjiensis): glmM (B5EHA7)
- Citrobacter koseri (strain ATCC BAA-895 / CDC 4225-83 / SGSC4696): glmM (A8AQ65)
- Clavibacter michiganensis subsp. michiganensis (strain NCPPB 382): glmM (A5CU74)
- Clavibacter sepedonicus (Clavibacter michiganensis subsp. sepedonicus): glmM (B0RB78)
- Clostridioides difficile (strain 630) (Peptoclostridium difficile): glmM (Q18CL0)
- Clostridium acetobutylicum (strain ATCC 824 / DSM 792 / JCM 1419 / IAM 19013 / LMG 5710 / NBRC 13948 / NRRL B-527 / VKM B-1787 / 2291 / W): glmM (Q97LS0)
- Clostridium beijerinckii (strain ATCC 51743 / NCIMB 8052) (Clostridium acetobutylicum): glmM (A6LPX0)
- Clostridium botulinum (strain 657 / Type Ba4): glmM (C3KVJ0)
- Clostridium botulinum (strain ATCC 19397 / Type A): glmM (A7FZ14)
- Clostridium botulinum (strain Alaska E43 / Type E3): glmM (B2UYH3)
- Clostridium botulinum (strain Eklund 17B / Type B): glmM (B2TIN7)
- Clostridium botulinum (strain Hall / ATCC 3502 / NCTC 13319 / Type A): glmM (A5I7E5)
- Clostridium botulinum (strain Kyoto / Type A2): glmM (C1FMP0)
- Clostridium botulinum (strain Langeland / NCTC 10281 / Type F): glmM (A7GJ15)
- Clostridium botulinum (strain Loch Maree / Type A3): glmM (B1KSG4)
- Clostridium botulinum (strain Okra / Type B1): glmM (B1IG08)
- Clostridium kluyveri (strain ATCC 8527 / DSM 555 / NBRC 12016 / NCIMB 10680 / K1): glmM (A5N4Y9)
- Clostridium kluyveri (strain NBRC 12016): glmM (B9DYJ3)
- Clostridium novyi (strain NT): glmM (A0PXZ6)
- Clostridium perfringens (strain 13 / Type A): glmM (Q8XHZ5)
- Clostridium perfringens (strain ATCC 13124 / DSM 756 / JCM 1290 / NCIMB 6125 / NCTC 8237 / Type A): glmM (Q0TMX1)
- Clostridium perfringens (strain SM101 / Type A): glmM (Q0SQL7)
- Clostridium tetani (strain Massachusetts / E88): glmM (Q890U1)
- Colwellia psychrerythraea (strain 34H / ATCC BAA-681) (Vibrio psychroerythus): glmM (Q47YJ7)
- Corynebacterium aurimucosum (strain ATCC 700975 / DSM 44827 / CIP 107346 / CN-1) (Corynebacterium nigricans): glmM (C3PL50)
- Corynebacterium diphtheriae (strain ATCC 700971 / NCTC 13129 / Biotype gravis): glmM (Q6NJ50)
- Corynebacterium efficiens (strain DSM 44549 / YS-314 / AJ 12310 / JCM 11189 / NBRC 100395): glmM (Q8FS18)
- Corynebacterium glutamicum (strain ATCC 13032 / DSM 20300 / JCM 1318 / BCRC 11384 / CCUG 27702 / LMG 3730 / NBRC 12168 / NCIMB 10025 / NRRL B-2784 / 534): glmM (Q8NST4)
- Corynebacterium glutamicum (strain R): glmM (A4QBS5)
- Corynebacterium jeikeium (strain K411): glmM (Q4JTD7)
- Corynebacterium urealyticum (strain ATCC 43042 / DSM 7109): glmM (B1VEZ9)
- Coxiella burnetii (strain CbuG_Q212) (Coxiella burnetii (strain Q212)): glmM (B6IZD8)
- Coxiella burnetii (strain CbuK_Q154) (Coxiella burnetii (strain Q154)): glmM (B6J7Z9)
- Coxiella burnetii (strain Dugway 5J108-111): glmM (A9KGE3)
- Coxiella burnetii (strain RSA 331 / Henzerling II): glmM (A9N8M1)
- Coxiella burnetii (strain RSA 493 / Nine Mile phase I): glmM (Q83BY7)
- Crocosphaera subtropica (strain ATCC 51142 / BH68) (Cyanothece sp. (strain ATCC 51142)): glmM (B1WR00)
- Cronobacter sakazakii (strain ATCC BAA-894) (Enterobacter sakazakii): glmM (A7MIM5)
- Cupriavidus metallidurans (strain ATCC 43123 / DSM 2839 / NBRC 102507 / CH34) (Ralstonia metallidurans): glmM (Q1LLB1)
- Cupriavidus necator (strain ATCC 17699 / DSM 428 / KCTC 22496 / NCIMB 10442 / H16 / Stanier 337) (Ralstonia eutropha): glmM (Q0K8Y7)
- Cupriavidus pinatubonensis (strain JMP 134 / LMG 1197) (Cupriavidus necator (strain JMP 134)): glmM (Q46ZA1)
- Cupriavidus taiwanensis (strain DSM 17343 / BCRC 17206 / CCUG 44338 / CIP 107171 / LMG 19424 / R1) (Ralstonia taiwanensis (strain LMG 19424)): glmM (B3R1R9)
- Cutibacterium acnes (strain DSM 16379 / KPA171202) (Propionibacterium acnes): glmM (Q6A6T5)
- Dechloromonas aromatica (strain RCB): glmM (Q47HH9)
- Deinococcus deserti (strain DSM 17065 / CIP 109153 / LMG 22923 / VCD115): glmM (C1CWA3)
- Deinococcus geothermalis (strain DSM 11300 / CIP 105573 / AG-3a): glmM (Q1IXS5)
- Deinococcus radiodurans (strain ATCC 13939 / DSM 20539 / JCM 16871 / CCUG 27074 / LMG 4051 / NBRC 15346 / NCIMB 9279 / VKM B-1422 / R1): glmM (Q9RSQ3)
- Delftia acidovorans (strain DSM 14801 / SPH-1): glmM (A9BMK7)
- Desulfitobacterium hafniense (strain Y51): glmM (Q24NW7)
- Desulforamulus reducens (strain ATCC BAA-1160 / DSM 100696 / MI-1) (Desulfotomaculum reducens): glmM (A4J190)
- Desulforapulum autotrophicum (strain ATCC 43914 / DSM 3382 / VKM B-1955 / HRM2) (Desulfobacterium autotrophicum): glmM (C0QGV9)
- Desulforudis audaxviator (strain MP104C): glmM (B1I1Y5)
- Desulfotalea psychrophila (strain LSv54 / DSM 12343): glmM (Q6AMQ5)
- Desulfovibrio desulfuricans (strain ATCC 27774 / DSM 6949 / MB): glmM (B8J1K3)
- Dichelobacter nodosus (strain VCS1703A): glmM (A5EUT6)
- Dictyoglomus thermophilum (strain ATCC 35947 / DSM 3960 / H-6-12): glmM (B5YDY1)
- Dictyoglomus turgidum (strain DSM 6724 / Z-1310): glmM (B8E222)
- Dinoroseobacter shibae (strain DSM 16493 / NCIMB 14021 / DFL 12): glmM (A8LS40)
- Ectopseudomonas mendocina (strain ymp) (Pseudomonas mendocina): glmM (A4XYE5)
- Edwardsiella ictaluri (strain 93-146): glmM (C5BFB3)
- Enterobacter sp. (strain 638): glmM (A4WEY7)
- Erwinia tasmaniensis (strain DSM 17950 / CFBP 7177 / CIP 109463 / NCPPB 4357 / Et1/99): glmM (B2VGT8)
- Erythrobacter litoralis (strain HTCC2594): glmM (Q2N850)
- Escherichia coli (strain 55989 / EAEC): glmM (B7LHN9)
- Escherichia coli (strain ATCC 8739 / DSM 1576 / NBRC 3972 / NCIMB 8545 / WDCM 00012 / Crooks): glmM (B1IQU7)
- Escherichia coli (strain K12 / DH10B): glmM (B1XGY6)
- Escherichia coli (strain K12 / MC4100 / BW2952): glmM (C4ZSR5)
- Escherichia coli (strain K12): glmM (P31120)
- Escherichia coli (strain SE11): glmM (B6I1P9)
- Escherichia coli (strain SMS-3-5 / SECEC): glmM (B1LFS6)
- Escherichia coli (strain UTI89 / UPEC): glmM (Q1R6G2)
- Escherichia coli O127:H6 (strain E2348/69 / EPEC): glmM (B7UJ69)
- Escherichia coli O139:H28 (strain E24377A / ETEC): glmM (A7ZS72)
- Escherichia coli O157:H7: glmM (Q8X9L2)
- Escherichia coli O157:H7 (strain EC4115 / EHEC): glmM (B5YS65)
- Escherichia coli O17:K52:H18 (strain UMN026 / ExPEC): glmM (B7NDG0)
- Escherichia coli O1:K1 / APEC: glmM (A1AG79)
- Escherichia coli O45:K1 (strain S88 / ExPEC): glmM (B7MB95)
- Escherichia coli O6:H1 (strain CFT073 / ATCC 700928 / UPEC): glmM (Q8FD84)
- Escherichia coli O6:K15:H31 (strain 536 / UPEC): glmM (Q0TCT4)
- Escherichia coli O7:K1 (strain IAI39 / ExPEC): glmM (B7NKP3)
- Escherichia coli O8 (strain IAI1): glmM (B7M082)
- Escherichia coli O81 (strain ED1a): glmM (B7N0V9)
- Escherichia coli O9:H4 (strain HS): glmM (A8A4Z0)
- Escherichia fergusonii (strain ATCC 35469 / DSM 13698 / CCUG 18766 / IAM 14443 / JCM 21226 / LMG 7866 / NBRC 102419 / NCTC 12128 / CDC 0568-73): glmM (B7LR43)
- Exiguobacterium artemiae (strain DSM 17290 / CCUG 55495 / CIP 109462 / JCM 13490 / 255-15) (Exiguobacterium sibiricum): glmM (B1YH95)
- Exiguobacterium sp. (strain ATCC BAA-1283 / AT1b): glmM (C4KZK4)
- Finegoldia magna (strain ATCC 29328 / DSM 20472 / WAL 2508) (Peptostreptococcus magnus): glmM (B0S2Q1)
- Francisella philomiragia subsp. philomiragia (strain ATCC 25017 / CCUG 19701 / FSC 153 / O#319-036): glmM (B0TWU1)
- Francisella tularensis subsp. holarctica (strain FTNF002-00 / FTA): glmM (A7NEF9)
- Francisella tularensis subsp. holarctica (strain LVS): glmM (Q2A1J6)
- Francisella tularensis subsp. holarctica (strain OSU18): glmM (Q0BK99)
- Francisella tularensis subsp. mediasiatica (strain FSC147): glmM (B2SEZ6)
- Francisella tularensis subsp. novicida (strain ATCC 15482 / CCUG 33449 / U112): glmM (A0Q8C5)
- Francisella tularensis subsp. tularensis (strain FSC 198): glmM (Q14JZ1)
- Francisella tularensis subsp. tularensis (strain SCHU S4 / Schu 4): glmM (Q5NII8)
- Francisella tularensis subsp. tularensis (strain WY96-3418): glmM (A4IW39)
- Frankia alni (strain DSM 45986 / CECT 9034 / ACN14a): glmM (Q0RRN7)
- Frankia casuarinae (strain DSM 45818 / CECT 9043 / HFP020203 / CcI3): glmM (Q2JFE2)
- Fusobacterium nucleatum subsp. nucleatum (strain ATCC 25586 / DSM 15643 / BCRC 10681 / CIP 101130 / JCM 8532 / KCTC 2640 / LMG 13131 / VPI 4355): glmM (Q8R6A7)
- Geobacillus kaustophilus (strain HTA426): glmM (Q5L3P1)
- Geobacillus thermodenitrificans (strain NG80-2): glmM (A4IJN4)
- Geobacter metallireducens (strain ATCC 53774 / DSM 7210 / GS-15): glmM (Q39UF9)
- Geobacter sp. (strain M21): glmM (C6E5P5)
- Geobacter sulfurreducens (strain ATCC 51573 / DSM 12127 / PCA): glmM (Q74C70)
- Geotalea daltonii (strain DSM 22248 / JCM 15807 / FRC-32) (Geobacter daltonii): glmM (B9M5K3)
- Geotalea uraniireducens (strain Rf4) (Geobacter uraniireducens): glmM (A5G536)
- Gillisella ampelina (strain ATCC BAA-846 / DSM 112012 / S4) (Agrobacterium vitis): glmM (B9JRY5)
- Glaesserella parasuis serovar 5 (strain SH0165) (Haemophilus parasuis): glmM (B8F5R2)
- Gloeothece citriformis (strain PCC 7424) (Cyanothece sp. (strain PCC 7424)): glmM (B7KL75)
- Gluconacetobacter diazotrophicus (strain ATCC 49037 / DSM 5601 / CCUG 37298 / CIP 103539 / LMG 7603 / PAl5): glmM (A9HB20)
- Gluconobacter oxydans (strain 621H) (Gluconobacter suboxydans): glmM (Q5FQB4)
- Granulibacter bethesdensis (strain ATCC BAA-1260 / CGDNIH1): glmM (Q0BT42)
- Haemophilus ducreyi (strain 35000HP / ATCC 700724): glmM (Q7VP94)
- Haemophilus influenzae (strain 86-028NP): glmM (Q4QKI9)
- Haemophilus influenzae (strain ATCC 51907 / DSM 11121 / KW20 / Rd): glmM1 (P45164)
- Haemophilus influenzae (strain PittEE): glmM (A5UC76)
- Hahella chejuensis (strain KCTC 2396): glmM (Q2SML8)
- Halalkalibacterium halodurans (strain ATCC BAA-125 / DSM 18197 / FERM 7344 / JCM 9153 / C-125) (Bacillus halodurans): glmM (Q9KG46)
- Halorhodospira halophila (strain DSM 244 / SL1) (Ectothiorhodospira halophila (strain DSM 244 / SL1)): glmM (A1WXX0)
- Halothermothrix orenii (strain H 168 / OCM 544 / DSM 9562): glmM (B8D0U9)
- Hamiltonella defensa subsp. Acyrthosiphon pisum (strain 5AT): glmM (C4K7K5)
- Helicobacter acinonychis (strain Sheeba): glmM (Q17VS9)
- Helicobacter hepaticus (strain ATCC 51449 / 3B1): glmM (Q7VF98)
- Helicobacter pylori (strain ATCC 700392 / 26695) (Campylobacter pylori): glmM (P25177)
- Helicobacter pylori (strain DSM 105292 / G27): glmM (B5Z677)
- Helicobacter pylori (strain HPAG1): glmM (Q1CV79)
- Helicobacter pylori (strain J99 / ATCC 700824) (Campylobacter pylori J99): glmM (Q9ZMZ2)
- Helicobacter pylori (strain P12): glmM (B6JPH8)
- Helicobacter pylori (strain Shi470): glmM (B2UW73)
- Heliobacterium modesticaldum (strain ATCC 51547 / Ice1): glmM (B0TCS1)
- Herminiimonas arsenicoxydans: glmM (A4G4B3)
- Histophilus somni (strain 129Pt) (Haemophilus somnus): glmM (Q0I2Q5)
- Histophilus somni (strain 2336) (Haemophilus somnus): glmM (B0UTS2)
- Hydrogenovibrio crunogenus (strain DSM 25203 / XCL-2) (Thiomicrospira crunogena): glmM (Q31HG3)
- Hyphomonas neptunium (strain ATCC 15444): glmM (Q0C5U1)
- Idiomarina loihiensis (strain ATCC BAA-735 / DSM 15497 / L2-TR): glmM (Q5R0R2)
- Jannaschia sp. (strain CCS1): glmM (Q28NS0)
- Janthinobacterium sp. (strain Marseille) (Minibacterium massiliensis): glmM (A6T078)
- Kineococcus radiotolerans (strain ATCC BAA-149 / DSM 14245 / SRS30216): glmM (A6W5X2)
- Klebsiella pneumoniae subsp. pneumoniae (strain ATCC 700721 / MGH 78578): glmM (A6TEJ5)
- Klebsiella variicola (strain 342) (Klebsiella pneumoniae): glmM (B5XSW5)
- Kocuria rhizophila (strain ATCC 9341 / DSM 348 / NBRC 103217 / DC2201): glmM (B2GJ26)
- Koribacter versatilis (strain Ellin345): glmM (Q1IV19)
- Lachnoclostridium phytofermentans (strain ATCC 700394 / DSM 18823 / ISDg) (Clostridium phytofermentans): glmM (A9KSW8)
- Lachnospira eligens (strain ATCC 27750 / DSM 3376 / VPI C15-48 / C15-B4) (Eubacterium eligens): glmM (C4Z1Z8)
- Lacticaseibacillus casei (strain BL23) (Lactobacillus casei): glmM (B3WD16)
- Lacticaseibacillus paracasei (strain ATCC 334 / BCRC 17002 / CCUG 31169 / CIP 107868 / KCTC 3260 / NRRL B-441) (Lactobacillus paracasei): glmM (Q03AF8)
- Lactiplantibacillus plantarum (strain ATCC BAA-793 / NCIMB 8826 / WCFS1) (Lactobacillus plantarum): glmM (Q88YE8)
- Lactobacillus acidophilus (strain ATCC 700396 / NCK56 / N2 / NCFM): glmM (Q5FL35)
- Lactobacillus delbrueckii subsp. bulgaricus (strain ATCC 11842 / DSM 20081 / BCRC 10696 / JCM 1002 / NBRC 13953 / NCIMB 11778 / NCTC 12712 / WDCM 00102 / Lb 14): glmM (Q1GB12)
- Lactobacillus delbrueckii subsp. bulgaricus (strain ATCC BAA-365 / Lb-18): glmM (Q04BF6)
- Lactobacillus gasseri (strain ATCC 33323 / DSM 20243 / BCRC 14619 / CIP 102991 / JCM 1131 / KCTC 3163 / NCIMB 11718 / NCTC 13722 / AM63): glmM (Q042H3)
- Lactobacillus helveticus (strain DPC 4571): glmM (A8YUF8)
- Lactobacillus johnsonii (strain CNCM I-12250 / La1 / NCC 533): glmM (Q74K59)
- Lactococcus lactis subsp. cremoris (strain MG1363): glmM (A2RIG0)
- Lactococcus lactis subsp. cremoris (strain SK11): glmM (Q031P2)
- Lactococcus lactis subsp. lactis (strain IL1403) (Streptococcus lactis): glmM (Q9CID9)
- Latilactobacillus sakei subsp. sakei (strain 23K) (Lactobacillus sakei subsp. sakei): glmM (Q38VX2)
- Lawsonia intracellularis (strain PHE/MN1-00): glmM (Q1MRX8)
- Legionella pneumophila (strain Corby): glmM (A5IHW7)
- Legionella pneumophila (strain Lens): glmM (Q5WT16)
- Legionella pneumophila (strain Paris): glmM (Q5X1A3)
- Legionella pneumophila subsp. pneumophila (strain Philadelphia 1 / ATCC 33152 / DSM 7513): glmM (Q5ZRT4)
- Leifsonia xyli subsp. xyli (strain CTCB07): glmM (Q6AD28)
- Leptothrix cholodnii (strain ATCC 51168 / LMG 8142 / SP-6) (Leptothrix discophora (strain SP-6)): glmM (B1XXG0)
- Leuconostoc citreum (strain KM20): glmM (B1N017)
- Leuconostoc mesenteroides subsp. mesenteroides (strain ATCC 8293 / DSM 20343 / BCRC 11652 / CCM 1803 / JCM 6124 / NCDO 523 / NBRC 100496 / NCIMB 8023 / NCTC 12954 / NRRL B-1118 / 37Y): glmM (Q03VW4)
- Levilactobacillus brevis (strain ATCC 367 / BCRC 12310 / CIP 105137 / JCM 1170 / LMG 11437 / NCIMB 947 / NCTC 947) (Lactobacillus brevis): glmM (Q03SJ3)
- Ligilactobacillus salivarius (strain UCC118) (Lactobacillus salivarius): glmM (Q1WSZ9)
- Limosilactobacillus fermentum (strain NBRC 3956 / LMG 18251) (Lactobacillus fermentum): glmM (B2GAN5)
- Limosilactobacillus reuteri (strain DSM 20016) (Lactobacillus reuteri): glmM (A5VIK4)
- Limosilactobacillus reuteri subsp. reuteri (strain JCM 1112) (Lactobacillus reuteri): glmM (B2G638)
- Listeria innocua serovar 6a (strain ATCC BAA-680 / CLIP 11262): glmM (Q929Q1)
- Listeria monocytogenes serotype 4b (strain F2365): glmM (Q71XP5)
- Listeria monocytogenes serovar 1/2a (strain ATCC BAA-679 / EGD-e): glmM (Q8Y5E6)
- Listeria welshimeri serovar 6b (strain ATCC 35897 / DSM 20650 / CCUG 15529 / CIP 8149 / NCTC 11857 / SLCC 5334 / V8): glmM (A0AKM3)
- Lysinibacillus sphaericus (strain C3-41): glmM (B1HMT3)
- Macrococcoides caseolyticum (strain JCSC5402) (Macrococcus caseolyticus): glmM (B9E9W9)
- Magnetococcus marinus (strain ATCC BAA-1437 / JCM 17883 / MC-1): glmM (A0L4J3)
- Mannheimia succiniciproducens (strain KCTC 0769BP / MBEL55E): glmM (Q65TY6)
- Maricaulis maris (strain MCS10) (Caulobacter maris): glmM (Q0ALR7)
